# DgoR regulon

Organism: Enterobacter sp. 638
Source: RegPrecise 3
Regulator type: Transcription factor
Regulation mode: repressor
Size: 5 genes in 1 operons
Method: comparative genomics reconstruction; positions are relative to the first gene's start codon

Regulated operons:
- dgoR-dgoK-dgoA-dgoD-dgoT. Sites: TTGTAGTACAA at -140 (score 5.5); TTGTACTACAT at -119 (score 4.1); TTGTACTGCAA at -76 (score 4.3). Genes: dgoR (Ent638_0006): D-Galactonate repressor DgoR, GntR family; dgoK (Ent638_0007): 2-dehydro-3-deoxygalactonokinase (EC 2.7.1.58); dgoA (Ent638_0008): 2-dehydro-3-deoxyphosphogalactonate aldolase (EC 4.1.2.21); dgoD (Ent638_0009): Galactonate dehydratase (EC 4.2.1.6); dgoT (Ent638_0010): D-galactonate transport.

Biological process: Galactonate utilization
Effector: Galactonate
Regulator family: GntR/Others
Regulator locus tag: Ent638_0006
Regulog: DgoR - Enterobacteriales
